# Hyperin
KEGG compound C10073
Also called: Quercetin 3-galactoside

## Properties
  Formula: C21H20O12
  Exact mass: 464.0955
  Mol weight: 464.37

## Classification
  Lipids > PK  Polyketides > PK12 Flavonoids > PK1211 Flavones and Flavonols
  Phytochemical compounds > Flavonoids > Flavonoids > Flavonols
  Glycosides > O-glycosides > Flavonoid glycosides > Flavones and flavonols
  Dietary phytochemicals [br08012.html] > Flavonoids

## Cross-references
  CAS: 482-36-0
  PubChem: 12259
  ChEBI: 67486
  LIPIDMAPS: LMPK12112041
  KNApSAcK: C00005372
  PDB-CCD: J6O[PDBj]
  J-GLOBAL: J12.400A
